Organism: Escherichia coli (strain K12 / DH10B)

Sub-pathway: glycine from L-threonine
Step 1 of 2: L-threonine 3-dehydrogenase, gene tdh (ECDH10B_3798), UniProt B1X950, EC 1.1.1.103
  L-threonine + NAD(+) = (2S)-2-amino-3-oxobutanoate + NADH + H(+) [RHEA:13161]
  Cofactors: Zn(2+)
  Location: Cytoplasm
  Function: Catalyzes the NAD(+)-dependent oxidation of L-threonine to 2-amino-3-ketobutyrate.
  Evidence for the pathway: by sequence model

Pathway: L-threonine degradation via oxydo-reductase pathway (amino-acid degradation) in Escherichia coli (strain K12 / DH10B).
